A mathematical model
Converted automatically from a diagram. The converter did not recognize some arrows, so a reaction below may stand for an inhibition or another kind of link.


Species
- Glc-Cer: symbol species_0; initial 0
- CoA(24:0): symbol species_1; initial 0; cas 24305-30-4
- Ppap2a: symbol species_2; initial 0. No homologues found for original id L:19012
- feaff: symbol species_3; initial 0
- c7a3b: symbol species_4; initial 0
- SPHK1: symbol species_5; initial 0; Ensembl ENSG00000176170. Homology Mapping from Mus musculus to Homo sapiens: Original ID = S:Q8CI15
- KDSR: symbol species_6; initial 0; Ensembl ENSG00000119537. Homology Mapping from Mus musculus to Homo sapiens: Original ID = S:Q6GV12
- DH-Ceramide: symbol species_7; initial 0
- CoA(26:1): symbol species_8; initial 0
- CERK: symbol species_9; initial 0; Ensembl ENSG00000100422. Homology Mapping from Mus musculus to Homo sapiens: Original ID = L:223753
- PLPP3: symbol species_10; initial 0; Ensembl ENSG00000162407. Homology Mapping from Mus musculus to Homo sapiens: Original ID = L:67916
- UGCG: symbol species_11; initial 0; Ensembl ENSG00000148154. Homology Mapping from Mus musculus to Homo sapiens: Original ID = L:22234
- da538: symbol species_12; initial 0
- Sphinganine-1-phosphate: symbol species_13; initial 0
- DH-Glc-Cer: symbol species_14; initial 0
- Palmitoyl-CoA: symbol species_15; initial 0. aka CoA(16:0)
- Gal-Cer: symbol species_16; initial 0
- Cer-1-P: symbol species_17; initial 0
- ce853: symbol species_18; initial 0
- CERS6: symbol species_19; initial 0; Ensembl ENSG00000172292. Homology Mapping from Mus musculus to Homo sapiens: Original ID = L:241447
- CERS1: symbol species_20; initial 0; Ensembl ENSG00000223802. Homology Mapping from Mus musculus to Homo sapiens: Original ID = S:P27545
- CoA(18:0): symbol species_21; initial 0; CHEBI:15541
- Hexadecanal: symbol species_22; initial 0
- bfe17: symbol species_23; initial 0
- CoA(26:0): symbol species_24; initial 0; cas 99313-57-2
- CERS2: symbol species_25; initial 0; Ensembl ENSG00000143418. Homology Mapping from Mus musculus to Homo sapiens: Original ID = L:76893
- CoA(26:1): symbol species_26; initial 0
- 1-Hexadecenal: symbol species_27; initial 0
- SPTLC1: symbol species_28; initial 0; Ensembl ENSG00000090054. Homology Mapping from Mus musculus to Homo sapiens: Original ID = L:268656
- e9f31: symbol species_29; initial 0
- fb07d: symbol species_30; initial 0
- Ppap2c: symbol species_31; initial 0
- CoA(24:1): symbol species_32; initial 0; cas 88362-35-0. AKA "Coenzyme A, S-​(15Z)​-​15-​tetracosenoate"
- 3-keto-sphinganine: symbol species_33; initial 0
- Sphinganine: symbol species_34; initial 0
- SGMS2: symbol species_35; initial 0; Ensembl ENSG00000164023. Homology Mapping from Mus musculus to Homo sapiens: Original ID = L:74442
- SGPP1: symbol species_36; initial 0; Ensembl ENSG00000126821. Homology Mapping from Mus musculus to Homo sapiens: Original ID = S:Q9JI99
- ATP: symbol species_37; initial 0; CHEBI:30616
- DH-Ceramide: symbol species_38; initial 0
- CoA(16:0): symbol species_39; initial 0
- DEGS1: symbol species_40; initial 0; Ensembl ENSG00000143753. Homology Mapping from Mus musculus to Homo sapiens: Original ID = L:13244
- CoA(26:0): symbol species_41; initial 0; cas 99313-57-2. AKA "Coenzyme A, S-​hexacosanoate"
- DEGS2: symbol species_42; initial 0; Ensembl ENSG00000168350. Homology Mapping from Mus musculus to Homo sapiens: Original ID = L:70059
- SGMS1: symbol species_43; initial 0; Ensembl ENSG00000198964. Homology Mapping from Mus musculus to Homo sapiens: Original ID = L:208449
- CoA(22:0): symbol species_44; initial 0; cas 24330-89-0. AKA "Coenzyme A, S-​docosanoate"
- ADP: symbol species_45; initial 0; CHEBI:456216
- CoA(24:1): symbol species_46; initial 0; cas 88362-35-0
- Ethanolamine-phosphate: symbol species_47; initial 0; PubChem 1015
- a8e79: symbol species_48; initial 0
- Sphingosine-1-phosphate: symbol species_49; initial 0
- SGPL1: symbol species_50; initial 0; Ensembl ENSG00000166224. Homology Mapping from Mus musculus to Homo sapiens: Original ID = L:20397
- SM: symbol species_51; initial 0
- CoA(20:0): symbol species_52; initial 0; CHEBI:15527
- CoA(24:0): symbol species_53; initial 0; cas 24305-30-4. AKA "Coenzyme A, S-​(tetracosanoate)​"
- ASAH1: symbol species_54; initial 0; Ensembl ENSG00000104763. Homology Mapping from Mus musculus to Homo sapiens: Original ID = S:Q9WV54
- DH-SM: symbol species_55; initial 0
- Ceramide: symbol species_56; initial 0
- e69f4: symbol species_57; initial 0
- CoA(22:0): symbol species_58; initial 0; cas 24330-89-0
- DH-Cer-1-P: symbol species_59; initial 0
- NP Type B: symbol species_60; initial 0; OMIM:607616. NIEMANN-PICK DISEASE, TYPE B results from mutation in SMPD1 gene
- CERS3: symbol species_61; initial 0; Ensembl ENSG00000154227. Homology Mapping from Mus musculus to Homo sapiens: Original ID = S:Q1A3B0
- CoA(18:0): symbol species_62; initial 0; CHEBI:15541
- SPTLC2: symbol species_63; initial 0; Ensembl ENSG00000100596. Homology Mapping from Mus musculus to Homo sapiens: Original ID = S:P97363
- CERS4: symbol species_64; initial 0; Ensembl ENSG00000090661. Homology Mapping from Mus musculus to Homo sapiens: Original ID = L:67260
- CERS4: symbol species_65; initial 0; Ensembl ENSG00000090661. Homology Mapping from Mus musculus to Homo sapiens: Original ID = L:67260
- H2O: symbol species_66; initial 0; CHEBI:15377
- CoA(20:0): symbol species_67; initial 0; CHEBI:15527
- UGT8: symbol species_68; initial 0; Ensembl ENSG00000174607. Homology Mapping from Mus musculus to Homo sapiens: Original ID = L:22239
- SMPD1: symbol species_69; initial 0; Ensembl ENSG00000166311. Homology Mapping from Mus musculus to Homo sapiens: Original ID = L:20597
- CERS4: symbol species_70; initial 0; Ensembl ENSG00000090661. Homology Mapping from Mus musculus to Homo sapiens: Original ID = L:67260
- SGPP2: symbol species_71; initial 0; Ensembl ENSG00000163082. Homology Mapping from Mus musculus to Homo sapiens: Original ID = S:Q810K3
- Serine: symbol species_72; initial 0; PubChem 5951
- Sphingosine: symbol species_73; initial 0
- CoA(16:0): symbol species_74; initial 0
- SPHK2: symbol species_75; initial 0; Ensembl ENSG00000063176. Homology Mapping from Mus musculus to Homo sapiens: Original ID = S:Q9JIA7
- DH-Gal-Cer: symbol species_76; initial 0

Reactions
1. idc2904d49 (biochemical reaction): Sphinganine-1-phosphate => Hexadecanal + Ethanolamine-phosphate
   catalyst: SGPL1
2. e27f1 (biochemical reaction): CoA(24:1) (species_32) => DH-Ceramide (species_7)
   catalyst: CERS2
3. idc444fee0 (biochemical reaction): DH-Ceramide (species_38) => DH-SM
   catalyst: a8e79
4. id924ac751 (biochemical reaction): Ceramide => Sphingosine
   catalyst: ASAH1
5. af2e4 (biochemical reaction): CoA(24:0) (species_53) => DH-Ceramide (species_7)
   catalyst: CERS2
6. b5996 (biochemical reaction): CoA(22:0) (species_44) => DH-Ceramide (species_7)
   catalyst: CERS4 (species_64)
7. ide0bbc0c3 (biochemical reaction): Sphingosine-1-phosphate => Sphingosine
   catalyst: feaff
8. id96290d76 (biochemical reaction): Sphingosine-1-phosphate => 1-Hexadecenal + Ethanolamine-phosphate
   catalyst: SGPL1
9. id9884255a (biochemical reaction): Ceramide => Glc-Cer
   catalyst: UGCG
10. id6dd64cb8 (biochemical reaction): CoA(16:0) (species_74) => DH-Ceramide (species_7)
   catalyst: c7a3b
11. idf29bfd2c (biochemical reaction): Ceramide => Cer-1-P
   catalyst: CERK
12. ca493 (biochemical reaction): CoA(26:0) (species_41) => DH-Ceramide (species_7)
   catalyst: CERS3
13. id7451d8ea (biochemical reaction): DH-Ceramide (species_38) => DH-Gal-Cer
   catalyst: UGT8
14. idbb8ae26 (biochemical reaction): Sphinganine-1-phosphate + H2O => Sphinganine
   catalyst: e9f31
   rhea 27515, PMID 11756451
15. id204b067 (biochemical reaction): Ceramide => SM
   catalyst: a8e79
16. id11c71881 (biochemical reaction): 3-keto-sphinganine => Sphinganine
   catalyst: KDSR
   rhea 22642
17. aa3b3 (biochemical reaction): CoA(26:1) (species_8) => DH-Ceramide (species_7)
   catalyst: CERS3
18. id6cf838b (biochemical reaction): Palmitoyl-CoA + Serine => 3-keto-sphinganine
   catalyst: e69f4
   rhea 14762
19. idaad03b91 (biochemical reaction): bfe17 + Sphinganine => DH-Ceramide (species_38)
20. id82b82715 (biochemical reaction): Sphinganine + ATP => Sphinganine-1-phosphate + ADP
   catalyst: ce853
   rhea 15466
21. cba2e (biochemical reaction): CoA(20:0) (species_52) => DH-Ceramide (species_7)
   catalyst: CERS4 (species_64)
22. efb40 (biochemical reaction): CoA(18:0) (species_62) => DH-Ceramide (species_7)
   catalyst: da538
23. id79689790 (biochemical reaction): DH-Ceramide (species_38) => DH-Glc-Cer
   catalyst: UGCG
24. idc931ada7 (biochemical reaction): SM => Ceramide + NP Type B
   catalyst: SMPD1
25. idca8136b2 (biochemical reaction): DH-Ceramide (species_38) => Ceramide
   catalyst: fb07d
26. id9d280dab (biochemical reaction): DH-SM => DH-Ceramide (species_38) + NP Type B
   catalyst: SMPD1
27. idbdf2f556 (biochemical reaction): Sphingosine => Sphingosine-1-phosphate
   catalyst: ce853
28. idb9579e0d (biochemical reaction): Ceramide => Gal-Cer
   catalyst: UGT8
29. id46848a70 (biochemical reaction): DH-Ceramide (species_38) => DH-Cer-1-P
   catalyst: CERK

This is WP4725 (SBML model, repository BiGCAT-UM/imd-pathway-curation).

Publication: PMID 20923771

This pathway is inspired by the Lipidmaps>Sphingolipids pathway [https://lipidmaps.org/resources/pathways/vanted.php]. Sphingolipids are a class of lipids, which act as signal transduction and cell recognition molecules. This pathway provides an overview of the different tail lengths (on the right), which are used to convert sphinganine to DH-ceramide. All products are annotated with a lipid-class identifier. The integrated pathway can be found [https://www.wikipathways.org/index.php/Pathway:WP4690 here]. This pathway was inferred from Mus musculus pathway [WP4344_107206.gpml] with a 92.0% conversion rate. New PW, homology converted
[ARROW:aa1a6] Invalid interaction type "ARROW" as an output from reaction. [ARROW:e8959] Invalid interaction type "ARROW" as an output from reaction. [Label:b59c1] Label cannot be part of reaction. Tranforming to Unknown [Complex:a6c1c] Empty element is invalid